STE-unique family
Class: enzyme

Members:
- mitogen-activated protein kinase kinase kinase 14: MAP3K14 (mitogen-activated protein kinase kinase kinase 14)
- mitogen-activated protein kinase kinase kinase 8: MAP3K8 (mitogen-activated protein kinase kinase kinase 8)